MNXR124037: reaction in the MetaNetX namespace

Reaction: H(+) (MNXM1) [side 1] + ADP (MNXM40333) [side 1] + N-acetyl-DL-methionine (MNXM63713) [side 1] + phosphate (MNXM9) [side 1] = ATP (MNXM3) [side 1] + N-acetyl-DL-methionine (MNXM63713) [side 2] + H2O (WATER) [side 1]
Mass and charge balanced. Transport between compartments.
Compounds:
- H(+) (MNXM1; mnx:PROTON), H, charge 1, SMILES [H+]
- ADP (MNXM40333; chebi:456216), C10H12N5O10P2, charge -3, SMILES NC1=NC=NC2=C1N=CN2[C@@H]1O[C@H](COP(=O)([O-])OP(=O)([O-])[O-])[C@@H](O)[C@H]1O
- N-acetyl-DL-methionine (MNXM63713; metacycM:CPD-3738), C6H9NO4S, charge -2, SMILES CSCCC(NC(=O)[O-])C(=O)[O-]
- phosphate (MNXM9; chebi:43474), HO4P, charge -2, SMILES [H]OP(=O)([O-])[O-]
- ATP (MNXM3; chebi:30616), C10H12N5O13P3, charge -4, SMILES NC1=NC=NC2=C1N=CN2[C@@H]1O[C@H](COP(=O)([O-])OP(=O)([O-])OP(=O)([O-])[O-])[C@@H](O)[C@H]1O
- H2O (WATER; mnx:WATER), H2O, charge 0, SMILES [H]O[H]

The same reaction in each source database:
- MetaCyc TRANS-RXN0-510: N-acetyl-DL-methionine [outside] + H2O [inside] + ATP [inside] => N-acetyl-DL-methionine [inside] + ADP [inside] + phosphate [inside] + H+ [inside]
- ModelSEED rxn43229: H2O [inside] + ATP [inside] + N-acetyl-DL-methionine [outside] = ADP [inside] + Phosphate [inside] + H+ [inside] + N-acetyl-DL-methionine [inside]
